Trypsin Tyr p 3.0101 (UniProt C6ZDB5, HMDBP14445); also called Mite group 3 allergen Tyr p 3

Organism: Tyrophagus putrescentiae
EC: 3.4.21.4
Specific function: Digests TAMe (p-toluene arginine methyl ester), but not ethyl N-benzoyl-L-tyrosinate (BTEE).
Domains: Trypsin (PF00089)

Associated metabolites:
Tame

Gene Ontology:
Biological process: proteolysis
Cellular component: extracellular region
Molecular function: serine-type endopeptidase activity

References:
PMID 19339798, PMID 20197679, PMID 20683648